MNXR109499: reaction in the MetaNetX namespace

Reaction: 3 Reduced acceptor (MNXM1102419) + parathion (MNXM2552) = aminoparathion (MNXM6169) + 3 Acceptor (MNXM8975) + 2 H2O (WATER)
Not balanced or not checked.
Compounds:
- Reduced acceptor (MNXM1102419; keggC:C00030)
- parathion (MNXM2552; chebi:27928), C10H14NO5PS, charge 0, SMILES CCOP(=S)(OCC)OC1=CC=C([N+](=O)[O-])C=C1
- aminoparathion (MNXM6169; chebi:28055), C10H16NO3PS, charge 0, SMILES CCOP(=S)(OCC)OC1=CC=C(N)C=C1
- Acceptor (MNXM8975; keggC:C00028)
- H2O (WATER; mnx:WATER), H2O, charge 0, SMILES [H]O[H]

The same reaction in each source database:
- KEGG R05346: Parathion + 3 Reduced acceptor <=> Aminoparathion + 3 Acceptor + 2 H2O
